Operon: Sugar Uptake Inactivation I (SMP0002208, PW002276)

Organism: Escherichia coli
Category: Protein

Summary:
The sugar uptake operon is a polycistronic operon consisting of ptsH, ptsI, and crr. The expression of these genes are controlled by CRP-cAMP DNA-binding transcriptional dual regulator binding at -60.5, -42.5, -63.5, or -48.5 bp in order to activate transcription. As for the repression of the operon, NagC (NagC DNA-binding transcriptional dual regulator) binds to 7, -35.5, 13 or 16 to repress the operon. Other methods of repression include Mlc (Mlc DNA-binding transcriptional repressor) binding to 13 bp site and Cra (Cra DNA-binding transcriptional dual regulator) binding to -55.5

Proteins:
Catabolite repressor/activator (cra, P0ACP1)

Steps:
1. Catabolite repressor/activator (cra) => Catabolite repressor/activator (cra) (the change is not specified)